Relations of Homo sapiens POPDC3 in Comparative Toxicogenomics Database, through Pathway Commons
This database curates links between chemicals and genes. Its gene-to-gene pairs are inferred by rule, often only because both genes are linked to the same chemical, so the cited papers may not show a direct effect.

POPDC3 has its expression controlled by NOG [PMID 27188386].
POPDC3 has its state changed by AQP7 [PMID 11972053, 32406909]; AQP9 [PMID 11972053, 19341753, 32406909]; AS3MT [PMID 28537708, 32406909]; CTSL [PMID 23968587, 32406909]; GSTO1 [PMID 16930657, 32406909]; PNP [PMID 12928150, 19248796, 32406909]; SLCO1B1 [PMID 16479312, 32406909].
POPDC3 is affected by 17beta-estradiol [PMID 20106945]; 2-methylcholine [PMID 21179406]; Arsenic [PMID 32525701]; CGP 52608 [PMID 28238834]; Gold [PMID 29705079]; N(alpha)-methyl-L-tryptophan [PMID 31054353]; S-(1,2-dichlorovinyl)-L-cysteine [PMID 35811015]; aflatoxin B1 [PMID 22100608, 27153756]; all-trans-retinoic acid [PMID 21934132, 33167477]; arsenite(3-) [PMID 32406909]; atrazine [PMID 22378314]; benzo[a]pyrene [PMID 27901495]; bisphenol A [PMID 29275510]; carbamazepine [PMID 25979313]; cyclosporin A [PMID 20106945]; diallyl trisulfide [PMID 34995734]; dorsomorphin [PMID 27188386]; doxorubicin [PMID 29803840]; entinostat [PMID 27188386]; lipopolysaccharide [PMID 35811015]; lithium chloride [PMID 15711924]; panobinostat [PMID 26272509, 27188386]; sodium arsenite [PMID 25493608, 29301061]; sulforaphane [PMID 31838189]; sunitinib [PMID 31533062].
POPDC3 is affected by temozolomide [PMID 31758290]; tert-butyl hydroperoxide [PMID 15336504]; trichostatin A [PMID 24935251, 26272509, 27188386]; valproic acid [PMID 23179753, 25979313, 28001369].
POPDC3 is in a complex with G3BP1; RORA.